The Sensitivity to Sodium or Salt Stress-induced Hydrophobic Peptide (Sna) Family (TC 9.B.12)

Transporter Classification Database family. Class 9: Incompletely Characterized Transport Systems; subclass 9.B: Putative transport proteins.

The Sna family (also referred to as the SHP family or the UPF0057 family by UniProt) consists of peptides found ubiquitously in bacteria, yeast, plants and animals. There are four members of the SHP family encoded within the S. cerevisiae genome, at least eight in C. elegans and two in Synechocystis. Expression of the gene encoding one member of the SHP family, a peptide from barley or 'tall wheat grass' (L. elongatum), has been shown to be induced by both salt and low temperature stress.

Yeast (S. cerevisiae and Candida albicans) plasma membranes contain a non-essential 55 aa hydrophobic peptide (Pmp3p) with two putative TMSs and sequence similarity to a ubiquitous protein family. One plant peptide (LT16A or RC12A; gbAAF26091) is over-expressed under high salt or low temperature conditions. One C. elegans protein (pirT26079) is large (551 aas) with the region of sequence similarity at the C-terminus, while two others (pirS40492 and T16929) are small (92 aas and 77 aas) with the region of homology at the N-terminus and the C-terminus, respectively. The PMP3 gene product in yeast possibly gives rise to hyperpolarization of the membrane potential, promoting sensitivity to cytotoxic cations such as Na+ and hygromycin B. The plant homologue, RC12A, can replace Pmp3p. These results could be explained if Pmp3p forms oligomeric pores that conduct H+ or another cation.

The Plasma Membrane Proteolipid 3 (PMP3, UPF0057 family in Uniprot) family consists of abundant small hydrophobic polypeptides with two predicted transmembrane helices. Plant homologues are upregulated in response to drought/salt-stresses, and yeast deletion mutants exhibited conditional growth defects. Kwok et al. 2020 reported abundant expression of Group I PMP3 homologues (PMP3(i)hs) during normal vegetative growth in both prokaryotic and eukaryotic cells, at a level comparable to housekeeping genes. Expression of eukaryotic PMP3(i)hs is dramatically upregulated in response to membrane potential (Vm) variability (Vmvar ), whereas PMP3(i)hs deletion-knockdown led to Vm changes with conditional growth defects. Bacterial PMP3(i)h yqaE deletion led to a shift in salt sensitivity; Vmvar alternations with exogenous K+ addition downregulated prokaryotic PMP3(i)hs, suggesting that the [K+]-Vmvar axis involves a significant feedback element in prokaryotic ionic homeostasis. The eukaryotic homologues functionally suppressed the conditional growth defects in bacterial deletion mutants, demonstrating the conserved cross-kingdom membrane function. Thus, thee is a direct reciprocal relationship between PMP3(i)hs expression and Vm differentials in both prokaryotic and eukaryotic cells. Together with PMP3(i)hs ubiquitous abundance, Kwok et al. 2020 proposed that the lipid-binding selectivity and membrane protein colocalization is a key element in membrane homeostasis.